Kinetic measurements of one enzymatic reaction
Saccharomyces cerevisiae: acetate---CoA ligase (EC 6.2.1.1), ACS2 (P52910), ACS1 (Q01574). Source: Substrate specificity of acetyl coenzyme A synthetase (PMID 2884217).
  - forward direction

Reaction: ATP + Coenzyme A + Propynoate <-> Diphosphate + AMP + Propynoyl-CoA (SABIO-RK)